RHEA:19313: alpha-N-acetylneuraminate alpha-2,8-sialyltransferase

Enzyme classification: EC 2.4.3.8, alpha-N-acetylneuraminate alpha-2,8-sialyltransferase
Equation: an N-acetyl-alpha-neuraminyl-(2->3)-beta-D-galactosyl derivative + CMP-N-acetyl-beta-neuraminate = an N-acetyl-alpha-neuraminyl-(2->8)-N-acetyl-alpha-neuraminyl-(2->3)-beta-D-galactosyl derivative + CMP + H(+)
Left side:
- an N-acetyl-alpha-neuraminyl-(2->3)-beta-D-galactosyl derivative [α-N-acetylneuraminyl-(2→3)-β-D-galactoside(1−)]: CHEBI:140308; formula C17H27NO14R, charge -1; SMILES *O[C@@H]1O[C@H](CO)[C@H](O)[C@H](O[C@]2(C(=O)[O-])C[C@H](O)[C@@H](NC(C)=O)[C@H]([C@H](O)[C@H](O)CO)O2)[C@H]1O
- CMP-N-acetyl-beta-neuraminate [CMP-N-acetyl-β-neuraminate(2−)]: CHEBI:57812; formula C20H29N4O16P, charge -2; SMILES CC(=O)N[C@H]1[C@H]([C@H](O)[C@H](O)CO)O[C@](OP(=O)([O-])OC[C@H]2O[C@@H](n3ccc(N)nc3=O)[C@H](O)[C@@H]2O)(C(=O)[O-])C[C@@H]1O
Right side:
- an N-acetyl-alpha-neuraminyl-(2->8)-N-acetyl-alpha-neuraminyl-(2->3)-beta-D-galactosyl derivative [α-N-acetylneuraminyl-(2→8)-α-N-acetylneuraminyl-(2→3)-β-D-galactoside(2−)]: CHEBI:140309; formula C28H43N2O22R, charge -2; SMILES *O[C@@H]1O[C@H](CO)[C@H](O)[C@H](O[C@]2(C(=O)[O-])C[C@H](O)[C@@H](NC(C)=O)[C@H]([C@H](O)[C@@H](CO)O[C@]3(C(=O)[O-])C[C@H](O)[C@@H](NC(C)=O)[C@H]([C@H](O)[C@H](O)CO)O3)O2)[C@H]1O
- CMP [cytidine 5'-monophosphate(2−)]: CHEBI:60377; formula C9H12N3O8P, charge -2; SMILES Nc1ccn([C@@H]2O[C@H](COP(=O)([O-])[O-])[C@@H](O)[C@H]2O)c(=O)n1
- H(+) [hydron]: CHEBI:15378; formula H, charge 1; SMILES [H+]
Reaction SMILES (left to right): *O[C@@H]1O[C@H](CO)[C@H](O)[C@H](O[C@]2(C(=O)[O-])C[C@H](O)[C@@H](NC(C)=O)[C@]([H])([C@H](O)[C@H](O)CO)O2)[C@H]1O.[H][C@@]1([C@H](O)[C@H](O)CO)O[C@](OP(=O)([O-])OC[C@H]2O[C@@H](N3C=CC(N)=NC3=O)[C@H](O)[C@@H]2O)(C(=O)[O-])C[C@H](O)[C@H]1NC(C)=O>>*O[C@@H]1O[C@H](CO)[C@H](O)[C@H](O[C@]2(C(=O)[O-])C[C@H](O)[C@@H](NC(C)=O)[C@]([H])([C@H](O)[C@@H](CO)O[C@]3(C(=O)[O-])C[C@H](O)[C@@H](NC(C)=O)[C@]([H])([C@H](O)[C@H](O)CO)O3)O2)[C@H]1O.NC1=NC(=O)N([C@@H]2O[C@H](COP(=O)([O-])[O-])[C@@H](O)[C@H]2O)C=C1.[H+]
Status: approved, chemically balanced.
Gene Ontology function: GO:0003828 alpha-N-acetylneuraminate alpha-2,8-sialyltransferase activity
Cross-references: MetaCyc 2.4.99.8-RXN; KEGG R04564
General form of 5 reaction(s):
- a ganglioside GM3 + CMP-N-acetyl-beta-neuraminate = a ganglioside GD3 + CMP + H(+) (RHEA:48288)
- a ganglioside GD1a + CMP-N-acetyl-beta-neuraminate = a ganglioside GT1a + CMP + H(+) (RHEA:48912)
- a ganglioside GM4 (d18:1(4E)) + CMP-N-acetyl-beta-neuraminate = an N-acetyl-alpha-neuraminosyl-(2->8)-N-acetyl-alpha-neuraminosyl-(2->3)-beta-D-galactosyl-(1<->1')-N-acylsphing-4-enine + CMP + H(+) (RHEA:48924)
- a ganglioside GT1b + CMP-N-acetyl-beta-neuraminate = a ganglioside GQ1b + CMP + H(+) (RHEA:48932)
- an N-acetyl-alpha-neuraminyl-(2->3)-beta-D-galactosyl-(1->4)-N-acetyl-beta-D-glucosaminyl derivative + CMP-N-acetyl-beta-neuraminate = an alpha-Neu5Ac-(2->8)-alpha-Neu5Ac-(2->3)-beta-D-Gal-(1->4)-beta-D-GlcNAc derivative + CMP + H(+) (RHEA:77387)

Enzymes curated in Swiss-Prot (9 proteins, 6 organisms):
- Homo sapiens (Human): ST8SIA3, Alpha-N-acetylneuraminate alpha-2,8-sialyltransferase ST8SIA3 (O43173; physiological direction left-to-right; by similarity); ST8SIA1, Alpha-N-acetylneuraminide alpha-2,8-sialyltransferase (Q92185; experimental; PMID:18348864, PMID:22885356, PMID:7937974, PMID:8058740, PMID:8195250, PMID:8631981, PMID:8706663)
- Mus musculus (Mouse): St8sia1, Alpha-N-acetylneuraminide alpha-2,8-sialyltransferase (Q64687; experimental; PMID:8910600); St8sia3, Alpha-N-acetylneuraminate alpha-2,8-sialyltransferase ST8SIA3 (Q64689; physiological direction left-to-right; experimental; PMID:7782326)
- Xenopus laevis (African clawed frog): st8sia1, Alpha-N-acetylneuraminide alpha-2,8-sialyltransferase (Q6ZXA0; experimental; PMID:17333390, PMID:18095347)
- Bos taurus (Bovine): ST8SIA1, Alpha-N-acetylneuraminide alpha-2,8-sialyltransferase (Q6ZXD2; by similarity)
- Pan troglodytes (Chimpanzee): ST8SIA1, Alpha-N-acetylneuraminide alpha-2,8-sialyltransferase (P61642; by similarity); ST8SIA3, Alpha-N-acetylneuraminate alpha-2,8-sialyltransferase ST8SIA3 (P61644; physiological direction left-to-right; by similarity)
- Xenopus tropicalis (Western clawed frog) (Silurana tropicalis): st8sia1, Alpha-N-acetylneuraminide alpha-2,8-sialyltransferase (Q6DNG6; by similarity)

Literature: PMID:8058740, PMID:7937974, PMID:8195250, PMID:8631981
